Type: protein
Organism: Homo sapiens

Curated causal relations that act on it:
1. 1,2-diacyl-sn-glycerol (small molecule) up-regulates the activity of [this protein] by binding.
  Evidence (PMID 14967450; Homo sapiens; PKCs (PRKCA, PRKCB and PRKCG) are activated by calcium and diacylglycerol (DAG) in the presence of phosphatidylserine.): The molecular requirements for diacylglycerol (dag) and calcium (ca2+) to promote pkc membrane translocation, the hallmark of pkc activation, have been clarified.
2. PTPRG (Receptor-type tyrosine-protein phosphatase gamma) up-regulates the activity of [this protein] by dephosphorylation at Tyr313 (SSEPVGIyQGFEKKT).
  Evidence (PMID 25624455; in vitro): PTPRG activation by the P1-WD peptide affected the tyrosine phosphorylation of several signaling molecules. Data analysis identified 31 molecules whose phosphorylation was modified in a statistically significant manner (Table I). inhibition of ABL1, BMX, BTK, DAB1, ITGB1, JAK2, KDR, KIT, LIMK1, MET, PDGFRB, SHC1, and VCL correlates with tyrosine dephosphorylation. In contrast, SRC inhibition correlates with hyperphosphorylation of the inhibitory Tyr530 residue and with dephosphorylation of the activatory Tyr419. Moreover, CDK2 and CTTN inhibition correlates with a hyperphosphorylation of the inhibitory Tyr15 and Tyr470, respectively. In contrast, a subgroup of 13 proteins, including BLNK, DOK2, ERBB2, GRIN2B, INSR, PDGFRA, [this protein], PXN, STAT1, STAT2, STAT3, STAT5A, and ZAP70, appears to be activated by PTPRG activity.
3. ABL1 (Tyrosine-protein kinase ABL1) up-regulates the activity of [this protein] by phosphorylation at Tyr155 (IKQAKIHyIKNHEFI).
  Evidence (PMID 28637715; Homo sapiens): Specifically, we have shown that nuclear targeting of PKCdelta is necessary and sufficient for epithelial cell apoptosis, and that nuclear translocation requires phosphorylation of PKCdelta at Y155 and Y64 by c-Abl and c-Src, respectively.
4. AKT1 (RAC-alpha serine/threonine-protein kinase) up-regulates the activity of [this protein] by phosphorylation.
  Evidence (PMID 25247763; Homo sapiens): Of note, the amino acid sequence adjacent to Ser204 phosphorylation site matches the minimal AKT substrate motif (RxxpS) suggesting that AKT1 could potentially directly regulate [this protein] through phosphorylation. This integrative analysis allowed us to confirm that the enrichment of [this protein] centered network is likely the result of elevated phosphorylation of [this protein] by AKT1.
5. FER (Tyrosine-protein kinase Fer) up-regulates the activity of [this protein] by phosphorylation at Tyr374 (ELKGRGEyFAIKALK).
  Evidence (PMID 33411917; Homo sapiens, BT-549 cell): We show that the tyrosine kinase FER alters PKCδ function by phosphorylating it on Y374, and that phospho-Y374-PKCδ prevents RAB5 release from nascent late endosomes, thereby inhibiting EGFR degradation and promoting the recycling of endosomal EGFR to the cell surface.
6. FYN (Tyrosine-protein kinase Fyn) up-regulates the activity of [this protein] by phosphorylation at Tyr313 (SSEPVGIyQGFEKKT).
  Evidence (PMID 33995031; Homo sapiens): In conclusion, our in vitro data and previous report ( xref ) demonstrate that Fyn phosphorylation of Y311 on PKCδ activates the apoptotic signaling cascade in DAergic neurons in response to neurotoxic insults.
7. LCK (Tyrosine-protein kinase Lck) up-regulates the activity of [this protein] by phosphorylation at Tyr313 (SSEPVGIyQGFEKKT), Tyr514 (TFCGTPDyIAPEILQ), Tyr334 (MQDNSGTyGKIWEGS).
  Evidence (PMID 11381116; Chlorocebus aethiops, COS-7 cell): The tyrosine phosphorylation sites of PKC delta in the H(2)O(2)-treated cells were identified as Tyr-311, Tyr-332, and Tyr-512 by mass spectrometric analysis with the use of the precursor-scan method and by immunoblot analysis with the use of phosphorylation site-specific antibodies. Tyr-311 was the predominant modification site among them. In an in vitro study, phosphorylation at this site by Lck, a non-receptor-type tyrosine kinase, enhanced the basal enzymatic activity and elevated its maximal velocity in the presence of diacylglycerol. phosphorylation at Tyr-311 between the regulatory and catalytic domains is a critical step for generation of the active PKC delta in response to H(2)O(2).
8. LYN (Tyrosine-protein kinase Lyn) up-regulates the activity of [this protein] by phosphorylation at Tyr52 (VQKKPTMyPEWKSTF).
  Evidence (PMID 9692543; in vitro): Lyn was found to phosphorylate Lyn-associated and recombinant PKC-delta in vitro and the tyrosine 52 phosphorylated PKC-delta was recruited to associate with the Lyn SH2 domain.
9. PDPK1 (3-phosphoinositide-dependent protein kinase 1) up-regulates the activity of [this protein] by phosphorylation at Thr507 (FGESRAStFCGTPDY).
  Evidence (PMID 9748166; Homo sapiens, HEK-293 cell): PDK1 phosphorylated the activation loop sites of PKCzeta and PKCdelta in vitro and in a phosphoinositide 3-kinase (PI 3-kinase)-dependent manner in vivo in human embryonic kidney (293) cells. PKCδ was also phosphorylated in the activation loop site (T505)
10. [this protein] ([this protein]) up-regulates [this protein] by phosphorylation at Thr295 (AEALNQVtQRASRRS), Thr141 (EDEAKFPtMNRRGAI), Thr507 (FGESRAStFCGTPDY), Ser299 (NQVTQRAsRRSDSAS), Ser645 (LNEKARLsYSDKNLI).
  Evidence (PMID 19366211; Homo sapiens): These results implicate pkcdelta-thr(295) autophosphorylation as a lipid-dependent modification that links pkcdelta-thr(505) phosphorylation to src-dependent regulation of pkcdelta catalytic function.
  Evidence (PMID 19366211; Homo sapiens): This study identifies novel in vitro pkcdelta autophosphorylation sites at thr(141) adjacent to the pseudosubstrate domain, thr(218) in the c1a-c1b interdomain, ser(295), ser(302), and ser(304) in the hinge region, and ser(503) adjacent to thr(505) in the activation loop. a t141d substitution markedly increases basal lipid-independent pkcdelta activity;
  Evidence (PMID 19366211; Homo sapiens): This study identifies novel in vitro pkcdelta autophosphorylation sites at thr(141) adjacent to the pseudosubstrate domain, thr(218) in the c1a-c1b interdomain, ser(295), ser(302), and ser(304) in the hinge region, and ser(503) adjacent to thr(505) in the activation loop. studies reported herein show that a t505a substitution reduces pkcdelta-thr(295) autophosphorylation
  Evidence (PMID 17603046; Homo sapiens): Here, we demonstrate that pkcdelta undergoes in vitro autophosphorylation at three sites within its v3 region (s299, s302, s304), each of which is unique to this pkc isoform and evolutionarily conserved
  Evidence (PMID 9305920; Homo sapiens): Taken together, our results demonstrate that serine 643 of pkc-delta is a major autophosphorylation site, and phosphorylation of this site plays an important role in controlling its enzymatic activity and biological function. The enzymatic activity of pkc-deltas643a mutant as measured by phosphorylating the pkc-delta pseudosubstrate region-derived substrate was also reduced more than 70% in comparison to that of pkc-deltawt.
  Evidence (PMID 15731106; Homo sapiens): Taken together, our results demonstrate that serine 643 of pkc-delta is a major autophosphorylation site, and phosphorylation of this site plays an important role in controlling its enzymatic activity and biological function. The enzymatic activity of pkc-deltas643a mutant as measured by phosphorylating the pkc-delta pseudosubstrate region-derived substrate was also reduced more than 70% in comparison to that of pkc-deltawt.
11. SRC (Proto-oncogene tyrosine-protein kinase Src) up-regulates the activity of [this protein] by phosphorylation at Tyr334 (MQDNSGTyGKIWEGS).
  Evidence (PMID 17658731; Homo sapiens): Inhibition of Src decreased the cleavage of PKCdelta and modified the apoptotic responses of the cells to TRAIL and cisplatin, similar to effect of the PKCdeltaY332F mutant. These results demonstrate that the phosphorylation of tyrosine 332 by Src modulates the cleavage of PKCdelta and the sensitivity of glioma cells to TRAIL and cisplatin.
12. bisindolylmaleimide i (chemical) down-regulates [this protein] by chemical inhibition.
  Evidence (Other; Homo sapiens; CellSignaling)
13. PPP2CA (Serine/threonine-protein phosphatase 2A catalytic subunit alpha isoform) down-regulates the activity of [this protein] by dephosphorylation at Thr507 (FGESRAStFCGTPDY), Ser645 (LNEKARLsYSDKNLI), Ser664 (QSAFAGFsFVNPKFE).
  Evidence (PMID 11959144; Homo sapiens): PP2A(c) displayed the highest specific activity towards PKCdelta. The role of PP2A(c) in the dephosphorylation of PKCdelta in cells was supported by the demonstration that these proteins could be co-immunoprecipitated from NIH3T3 cells. In conclusion, the evidence here indicates that PKCdelta de-phosphorylation and hence inactivation is effected by PP2A with which it forms a complex
14. PPP2CB (Serine/threonine-protein phosphatase 2A catalytic subunit beta isoform) down-regulates the activity of [this protein] by dephosphorylation at Thr507 (FGESRAStFCGTPDY), Ser664 (QSAFAGFsFVNPKFE), Ser645 (LNEKARLsYSDKNLI).
  Evidence (PMID 11959144; Mus musculus, NIH-3T3 cell): PP2A(c) displayed the highest specific activity towards PKCdelta. The role of PP2A(c) in the dephosphorylation of PKCdelta in cells was supported by the demonstration that these proteins could be co-immunoprecipitated from NIH3T3 cells. In conclusion, the evidence here indicates that PKCdelta de-phosphorylation and hence inactivation is effected by PP2A with which it forms a complex
15. PTPN1 (Tyrosine-protein phosphatase non-receptor type 1) down-regulates [this protein] by dephosphorylation.
  Evidence (PMID 11350745; Homo sapiens): Dephosphorylation of tyrosine residues by ptp1b, a protein tyrosine phosphatase, reduced the enhanced pkcdelta activity.
16. PTPRC (Receptor-type tyrosine-protein phosphatase C) down-regulates the activity of [this protein] by dephosphorylation.
  Evidence (PMID 11124968; Homo sapiens): Taken together, these data indicate that CD45 inhibits PMA dependent PKCdelta activation by impeding PMA dependent PKCdelta tyrosine phosphorylation. reduction in CD45 expression caused the duration of peak PMA-induced MEK and extracellular signal-regulated kinase (ERK) 1/2 activity to increase from 5 min to 30 min while leading to a 4-fold increase in PMA-dependent PKCdelta activation.
17. LYN (Tyrosine-protein kinase Lyn) down-regulates the activity of [this protein] by phosphorylation at Tyr567 (IRVDTPHyPRWITKE).
  Evidence (PMID 11812791; in vitro): Src, Fyn, or Lyn are the essential kinases that tyrosine phosphorylate and inactivate PKC δ. Lyn phosphorylates tyrosine residue 565 in vitro
18. hsa-miR-181a-5p (microRNA) represses the expression of [this protein] by post transcriptional regulation.
  Evidence (PMID 24183997; Homo sapiens, SiHa cell): Findings suggest that miR-181a may function as an oncogene and induce chemoresistance in cervical squamous cell carcinoma cells at least in part by down-regulating [this protein], thus may provide a biomarker for predicting chemosensitivity to cisplatin in patients with cervical squamous cancer.
19. [this protein] ([this protein]) acts, with unknown effect, on [this protein] by phosphorylation at Ser302 (TQRASRRsDSASSEP), Ser304 (RASRRSDsASSEPVG), Ser503 (KENIFGEsRASTFCG), Thr218 (TAANSRDtIFQKERF).
  Evidence (PMID 19366211; Homo sapiens): This study identifies novel in vitro pkcdelta autophosphorylation sites at thr(141) adjacent to the pseudosubstrate domain, thr(218) in the c1a-c1b interdomain, ser(295), ser(302), and ser(304) in the hinge region, and ser(503) adjacent to thr(505) in the activation loop.

Regulated entity: PRKCD
Identifier: Q05655
Protein name: Protein kinase C delta type